EC 4.2.1.158: galactarate dehydratase (D-threo-forming)

Reaction catalysed:
- galactarate = (2S,3R)-dihydroxy-5-oxohexanedioate + H2O
Comments:
- The enzyme has been characterized from the bacterium Oceanobacillus iheyensis. cf. EC 4.2.1.42.
Class: Lyases (EC 4.-.-.-) > Carbon-oxygen lyases (EC 4.2.-.-) > Hydro-lyases (EC 4.2.1.-)
Rhea reactions: galactarate = (2S,3R)-dihydroxy-5-oxohexanedioate + H2O (RHEA:45808)
Cofactors recorded on its proteins: Mg(2+) (1)

Swiss-Prot proteins (1 in 1 organisms):
- Oceanobacillus iheyensis (strain DSM 14371 / CIP 107618 / JCM 11309 / KCTC 3954 / HTE831): OB2843 (Q8EMJ9)
